Caption: Proposed catabolic pathway for ethanolamine in P. aeruginosa PAO1. The PA4022-eat-eutBC operon encodes a central catabolic pathway for ethanolamine. Ethanolamine enters the bacterium through simple diffusion and/or transport mediated by Eat (PA4023). Intracellular ethanolamine is hydrolyzed into ammonia and acetaldehyde by ethanolamine-ammonia lyase, which is composed of large EutB (PA4024) and small EutC (PA4025) subunits. The acetaldehyde intermediate is converted into acetate via an NAD+-dependent acetaldehyde dehydrogenase, PA4022 and/or ExaC (PA1984). Acetyl coenzyme A (acetyl-CoA) synthetase (AcsA) is required for acetate utilization in P. aeruginosa () and therefore is predicted to be responsible for the activation of acetate into acetyl-CoA during ethanolamine catabolism. The results of the current study suggest that the EBP PA4021 activates transcription of the PA4022-eat-eutBC operon from an RpoN promoter in response to acetaldehyde; a mechanism that is essential for ethanolamine catabolism.
Paper: Ethanolamine Catabolism in Pseudomonas aeruginosa PAO1 Is Regulated by the Enhancer-Binding Protein EatR (PA4021) and the Alternative Sigma Factor RpoN. Benjamin R. Lundgren, et al. J Bacteriol. 2016 Sep 1;198(17):2318-2329. PMC4984546, F1
Pathway figure: Proposed catabolic pathway for ethanolamine in P
